MIBiG BGC0000048: dothistromin

Organism: Dothistroma septosporum (NCBI taxon 64363)
Biosynthetic class: PKS
Locus: DQ149246.3
Annotation: completeness unknown, quality questionable.

Compounds
- dothistromin: C18H12O9, 372.0481 Da; SMILES C1[C@@H](O[C@H]2[C@@]1(C3=C(O2)C=C4C(=C3O)C(=O)C5=C(C=CC(=C5C4=O)O)O)O)O; bioactivity: antifungal, antibacterial, cytotoxic, phytotoxic; structure evidence: X-ray crystallography [doi:10.1039/p29720002375]; database ids pubchem:108014

Genes, in cluster order
- DS34 (ABS57479.1; 889 aa, + strand): hypothetical protein
- DS33 (ABS57480.1; 458 aa, - strand): hypothetical protein
- DS32 (ABS57481.1; 529 aa, - strand): putative methionine permease. predicted role: biosynthetic, additional
- DS31 (ABS57482.1; 231 aa, - strand): putative translation elongation factor. predicted role: biosynthetic, additional; domains GST_N_3, GST_C
- DS30 (ABS57483.1; 348 aa, - strand): hypothetical protein
- DS29 (ABS57484.1; 300 aa, - strand): hypothetical protein
- DS28 (ABS57485.1; 526 aa, - strand): putative MFS multidrug transporter. predicted role: transport
- DS27 (ABS57486.1; 196 aa, - strand): hypothetical protein
- DS26 (ABS57487.1; 345 aa, + strand): hypothetical protein
- DS25 (ABS57488.1; 575 aa, - strand): putative amino acid permease. predicted role: biosynthetic, additional
- moxA (AAZ95013.1; 626 aa, - strand): putative flavin-binding monooxygenase. predicted role: other
- epoA (AAZ95015.1; 420 aa, + strand): epoxide hydrolase
- avfA (AAZ95014.1; 301 aa, - strand): averufin oxidase
- cypA (AAZ95016.1; 511 aa, - strand): cytochrome P450 monooxygenase. predicted role: biosynthetic, additional; domains p450
- pksA (AAZ95017.1; 2399 aa, + strand): polyketide synthase. predicted role: biosynthetic; domain order SAT - PKS_KS(Iterative-KS) - PKS_AT - PT - PP-binding - PP-binding - ACP - Thioesterase
- DS19 (ABS57489.1; 356 aa, + strand): hypothetical protein
- DS18 (ABS57490.1; 498 aa, - strand): hypothetical protein
- DS17 (ABS57491.1; 274 aa, + strand): hypothetical protein
- DS16 (ABS57492.1; 482 aa, + strand): hypothetical protein
- DS15 (ABS57493.1; 228 aa, - strand): hypothetical protein

References: PMID 16649078, doi:10.1039/p29720002375, doi:10.1007/bf00436652